Curated chemical-gene interactions, Comparative Toxicogenomics Database
Organism: Mus musculus

The compound results in increased expression of mRNA:
- Il6 (PMID 30524225)

Interactions in context:
- [APP protein mutant form co-treated with PSEN1 protein mutant form] results in decreased abundance of the compound (PMID 39172838)
- PF-06840003 inhibits the reaction [[APP protein mutant form co-treated with PSEN1 protein mutant form] results in decreased abundance of the compound] (PMID 39172838)
- [1-Methyl-3-isobutylxanthine co-treated with Dexamethasone co-treated with INS protein] results in increased abundance of the compound analog (PMID 26820058)
- [Glucose deficiency co-treated with the compound] results in increased expression of PCK1 mRNA (PMID 8536680)

Effects on cell and tissue processes:
- the compound affects cellular calcium ion homeostasis, in Pancreas, Acinar Cells, Cell Line (PMID 32578922)
- [linalool results in increased fatty acid homeostasis] which results in decreased abundance of the compound, in Plasma (PMID 24752549)
- [Diquat affects fatty acid metabolic process] which results in increased abundance of the compound, in Kidney (PMID 36851058)
- [Heroin affects fatty acid metabolic process] which results in increased abundance of the compound, in Liver (PMID 36502556)
- [Pregnenolone Carbonitrile affects fatty acid metabolic process] which results in increased abundance of the compound, in Serum (PMID 38971454)
- [[Cadmium Chloride results in increased abundance of Cadmium] which affects mitochondrial membrane] which results in increased abundance of the compound, in Insulin-Secreting Cells, Cells, Cultured, Mitochondrial Membranes (PMID 33038468)
- [[lead nitrate results in increased abundance of Lead] which affects mitochondrial membrane] which results in increased abundance of the compound, in Insulin-Secreting Cells, Cells, Cultured, Mitochondrial Membranes (PMID 33038468)
- [[Mercuric Chloride results in increased abundance of Mercury] which affects mitochondrial membrane] which results in increased abundance of the compound, in Insulin-Secreting Cells, Cells, Cultured, Mitochondrial Membranes (PMID 33038468)
- [[molybdenum trioxide results in increased abundance of Molybdenum] which affects mitochondrial membrane] which results in increased abundance of the compound, in Insulin-Secreting Cells, Cells, Cultured, Mitochondrial Membranes (PMID 33038468)
- [bisphenol A affects monounsaturated fatty acid biosynthetic process] which results in decreased abundance of the compound, in Liver (PMID 30145421)
- [bisphenol AF affects monounsaturated fatty acid biosynthetic process] which results in decreased abundance of the compound, in Liver (PMID 30145421)

Compound: palmitoleic acid (MeSH C008757)
